Relations of Homo sapiens DAB2IP in PhosphoSitePlus, through Pathway Commons

DAB2IP has its phosphorylation controlled by CDK1 [PMID 34775484]; RIPK1 [PMID 17389591].